Clec14a
Organism: Mus musculus
Protein name: C-type lectin domain family 14 member A

Ligands in cell-cell communication lists:
Mmrn2 (Multimerin-2): listed by ConnectomeDB2025, LIANA mouse consensus; PMID 28671670